Organism: Desulfovibrio desulfuricans (strain ATCC 27774 / DSM 6949 / MB)

Sub-pathway: glycine from L-serine
Step 1 of 1: Serine hydroxymethyltransferase, gene glyA (Ddes_1617), UniProt B8J189, EC 2.1.2.1
  (6R)-5,10-methylene-5,6,7,8-tetrahydrofolate + glycine + H2O = (6S)-5,6,7,8-tetrahydrofolate + L-serine [RHEA:15481]
  Cofactors: pyridoxal 5'-phosphate
  Location: Cytoplasm
  Function: Catalyzes the reversible interconversion of serine and glycine with tetrahydrofolate (THF) serving as the one-carbon carrier. This reaction serves as the major source of one-carbon groups required for the biosynthesis of purines, thymidylate, methionine, and other important biomolecules. Also exhibits THF-independent aldolase activity toward beta-hydroxyamino acids, producing glycine and aldehydes, via a retro-aldol mechanism.
  Evidence for the pathway: by sequence model

Pathway: glycine biosynthesis (amino-acid biosynthesis) in Desulfovibrio desulfuricans (strain ATCC 27774 / DSM 6949 / MB).
